Organism: Escherichia coli K-12 MG1655
Source: RegulonDB 14.5
Location: 2259719-2263495, reverse strand
Promoter sequences: the transcription start is the capital letter

Genes in order:
1. fruB (b2169): fructose-specific PTS multiphosphoryl transfer protein FruB
2. fruK (b2168): 1-phosphofructokinase
3. fruA (b2167): fructose-specific PTS multiphosphoryl transfer protein FruA

Transcription units:
- fruB, fruK, fruA, from promoter fruBp (sigma70), start -102 from fruB, sequence aaacttttgctcataactttacggctttccttgcgtgctgaaacagaagtattatgctttCttgaaacgtttcagcgcgat; repressed by Cra-β-D-fructofuranose 1-phosphate. Weak evidence, PMID 7721070, 8013873, 31964733, 34903045.

Operon: fruBKA
